Thymol
Canis lupus familiaris, Comparative Toxicogenomics Database, MeSH D013943

Effects on cell and tissue processes:
- Thymol results in increased cell death, in Liver, Hepatocytes (PMID 25660481)
- Thymol affects cell growth, in Bone Marrow, Mesoderm, Enterocytes, Cells, Cultured (PMID 25976427)
- Thymol affects cell growth, in Bone Marrow, Mesoderm, Stem Cells, Cells, Cultured (PMID 25976427)
- Thymol results in decreased cell population proliferation, in Kidney Tubules, Proximal, Cells, Cultured (PMID 25458622)
